Reaction: N(3)-methylcytidine(32) in tRNA(Thr) (MNXM1090573) + S-adenosyl-L-homocysteine (MNXM1102167) = cytidine(32) in tRNA(Thr) (MNXM1090575) + S-adenosyl-L-methionine (MNXM1363767)
Not balanced or not checked.
Compounds:
- N(3)-methylcytidine(32) in tRNA(Thr) (MNXM1090573; rheaG:12850)
- S-adenosyl-L-homocysteine (MNXM1102167; chebi:57856), C14H20N6O5S, charge 0, SMILES NC1=NC=NC2=C1N=CN2[C@@H]1O[C@H](CSCC[C@H]([NH3+])C(=O)[O-])[C@@H](O)[C@H]1O
- cytidine(32) in tRNA(Thr) (MNXM1090575; rheaG:12852)
- S-adenosyl-L-methionine (MNXM1363767; chebi:59789), C15H23N6O5S, charge 1, SMILES C[S+](CC[C@H]([NH3+])C(=O)[O-])C[C@H]1O[C@@H](N2C=NC3=C2N=CN=C3N)[C@H](O)[C@@H]1O

The same reaction in each source database:
- Rhea: cytidine(32) in tRNA(Thr) + S-adenosyl-L-methionine = N(3)-methylcytidine(32) in tRNA(Thr) + S-adenosyl-L-homocysteine + H(+)

Names: tRNA(Thr) (cytosine(32)-N(3))-methyltransferase
EC numbers: 2.1.1.268 (tRNA(Thr) (cytosine(32)-N(3))-methyltransferase)
Source identifiers: Rhea 50960
MetaNetX MNXR169592
